Relations between molecules in a Homo sapiens pathway from INOH.
These relations were computed from reaction records, so a cited paper may support only one of the underlying steps. Where INOH names a whole class, such as kinases, every member is listed, tested or not.

- UDP-D-galactose is consumed under control of B4GALT1, B4GALT2, LALBA.
- lactose is consumed under control of GLB1 [PMID 39554, 1755850, 1794986, 1953646, 2111707, 3143362 and 6 more].
- galactan is consumed under control of GLB1.
- D-galactopyranose is consumed under control of GALK1 [PMID 4371022]; GALK2.
- D-glucopyranose is consumed under control of B4GALT1, LALBA [PMID 11419947, 11947697]; B4GALT2 [PMID 9405390].
- UDP-D-galactose is used to produce UDP, lactose.
- lactose is used to produce D-galactopyranose, D-glucopyranose [PMID 39554, 1755850, 1794986, 1953646, 2111707, 3143362 and 7 more].
- galactan is used to produce D-galactopyranose.
- D-galactopyranose is used to produce alpha-D-galactose 1-phosphate.
- D-glucopyranose is used to produce UDP; lactose [PMID 11419947].
- Each of B4GALT1, LALBA controls production of UDP; lactose [PMID 806951, 11419947, 11947697].
- B4GALT2 controls production of UDP; lactose [PMID 9405390].
- GALK1 controls production of alpha-D-galactose 1-phosphate [PMID 7542884].
- GALK2 controls production of alpha-D-galactose 1-phosphate.
- GLB1 controls production of D-galactopyranose, D-glucopyranose [PMID 39554, 1755850, 1794986, 1953646, 2111707, 3143362 and 6 more].
- UDP-D-galactose reacts with D-glucopyranose.

Genes (6): B4GALT1, B4GALT2, GALK1, GALK2, GLB1, LALBA
Small molecules (7): D-galactopyranose; D-glucopyranose; UDP; UDP-D-galactose; alpha-D-galactose 1-phosphate; galactan; lactose

Pathway: Galactose metabolism ( Galactose metabolism )